Abscisic-aldehyde oxidase (abscisic-aldehyde oxidase , AAO3, UniProt Q7G9P4)

Organism: Arabidopsis thaliana
EC: 1.2.3.14

Function:
Abscisic-aldehyde oxidase, a homodimer located in the cytosol, catalyzes the final reaction in abscisic acid biosynthesis whereby abscisic aldehyde is converted into abscisic acid. It requires a molybdenum cofactor (MoCo).

Reactions catalysed:
Indoleacetaldehyde + Water + Oxygen => Hydrogen Ion + Hydrogen peroxide + Indolelactic acid
abscisic aldehyde + Water + Oxygen => (S)-Abscisic acid + Hydrogen peroxide + Hydrogen Ion
abscisic aldehyde + Water + Oxygen => Abscisic acid + Hydrogen Ion + Hydrogen peroxide